An enzyme

Reaction
(+)-copalyl diphosphate = abieta-7,13-diene + diphosphate

Reactions in KEGG
Copalyl diphosphate <=> (-)-Abietadiene + Diphosphate (R06301)

Substrates
(+)-copalyl diphosphate

Products
abieta-7,13-diene; diphosphate

Pathways
Diterpenoid biosynthesis (map00904)
Metabolic pathways (map01100)
Biosynthesis of secondary metabolites (map01110)

This enzyme is abieta-7,13-diene synthase.
EC 4.2.3.18
Class: Lyases > Carbon-oxygen lyases > Acting on phosphates
Systematic name: (+)-copalyl-diphosphate diphosphate-lyase [cyclizing, abieta-7,13-diene-forming]
Also called: copalyl-diphosphate diphosphate-lyase (cyclizing) (ambiguous); abietadiene synthase (ambiguous)

Comment
Part of a bifunctional enzyme involved in the biosynthesis of abietadiene. See also EC 5.5.1.12, copalyl diphosphate synthase. Requires Mg2+.

Orthologs
abietadiene/neoabietadiene/copalyl diphosphate synthase (AG22, K12927)

History
EC 4.2.3.18 created 2002, modified 2012

References
Peters RJ et al. Abietadiene synthase from grand fir (Abies grandis): characterization and mechanism of action of the "pseudomature" recombinant enzyme. Biochemistry 39:15592-602 (2000) PMID:11112547
Peters RJ1 et al. Bifunctional abietadiene synthase: free diffusive transfer of the (+)-copalyl diphosphate intermediate between two distinct active sites. J Am Chem Soc 123:8974-8 (2001) PMID:11552804
Peters RJ and Croteau RB. Abietadiene synthase catalysis: mutational analysis of a prenyl diphosphate ionization-initiated cyclization and rearrangement. Proc Natl Acad Sci U S A 99:580-4 (2002) PMID:11805316
Peters RJ and Croteau RB. Abietadiene synthase catalysis: conserved residues involved in protonation-initiated cyclization of geranylgeranyl diphosphate to (+)-copalyl diphosphate. Biochemistry 41:1836-42 (2002) PMID:11827528
Ravn MM et al. Mechanism of abietadiene synthase catalysis: stereochemistry and stabilization of the cryptic pimarenyl carbocation intermediates. J Am Chem Soc 124:6998-7006 (2002) PMID:12059223
